Pathway: lipoprotein biosynthesis (signal peptide cleavage)
Organism: Yersinia pestis bv. Antiqua (strain Antiqua)

Class: Protein modification

Member: Lipoprotein signal peptidase, gene lspA (YPA_4069), UniProt Q1C0J2, EC 3.4.23.36
  Release of signal peptides from bacterial membrane prolipoproteins. Hydrolyzes -Xaa-Yaa-Zaa-|-(S,diacylglyceryl)Cys-, in which Xaa is hydrophobic (preferably Leu), and Yaa (Ala or Ser) and Zaa (Gly or Ala) have small, neutral side chains.
  Location: Cell inner membrane; Multi-pass membrane protein
  Function: This protein specifically catalyzes the removal of signal peptides from prolipoproteins.
  Evidence for the pathway: by sequence model
